# xanthosine:H+ symporter XapB (Xanthosine permease, xapB, UniProt P45562)

Organism: Escherichia coli K-12

## Function
Involved in nucleoside transmembrane transporter activity. Nucleoside transport.

## Transport
Xanthosine: Periplasmic Space => Cytosol; Hydrogen Ion: Periplasmic Space => Cytosol; transporter in Inner Membrane